Regulon: FabR regulon
Species: Shewanella loihica PV-4
Database: RegPrecise 3
Biological process: Fatty acid biosynthesis
Effector: Unsaturated acyl-ACP; Unsaturated acyl-CoA
Regulator family: TetR
Regulator locus tag: Shew_0137
Regulog: FabR - Shewanellaceae
Regulator type: Transcription factor
Regulation mode: repressor
Size: 12 genes in 8 operons
Method: comparative genomics reconstruction; positions are relative to the first gene's start codon

Regulated operons:
- lcfE. Site: CAGGTACAAGTGTACGCT at -35 (score 4.7). Genes: lcfE (Shew_3776): Long-chain-fatty-acid--CoA ligase (EC 6.2.1.3).
- fadL. Site: AGCGTACAAGTGTACGCT at -333 (score 6.4). Genes: fadL (Shew_2436): Long-chain fatty acid transport protein.
- pfaR-pfaA-pfaB-pfaC-pfaD. Site: AGCGAACATATGTAAGCT at -194 (score 5.9). Genes: pfaR (Shew_2664): transcriptional regulator for synthesis of eicosapentaenoic acid, PfaR; pfaA (Shew_2665): omega-3 polyunsaturated fatty acid synthase subunit, PfaA; pfaB (Shew_2666): omega-3 polyunsaturated fatty acid synthase subunit, PfaB; pfaC (Shew_2667): omega-3 polyunsaturated fatty acid synthase subunit, PfaC; pfaD (Shew_2668): Enoyl-[acyl-carrier-protein] reductase [FMN] (EC 1.3.1.9), inferred for PFA pathway.
- fadE3. Site: AGCGTACACTTGTAACCT at -156 (score 5.7). Genes: fadE3 (Shew_3003): Acyl-CoA dehydrogenase, short-chain specific (EC 1.3.99.2).
- fabR. Site: AGCGTACAGCTGTAAGCC at -114 (score 6). Genes: fabR (Shew_0137): Unsaturated fatty acid biosythesis repressor FabR, TetR family.
- hylII. Site: GGCGTACACATGTACGCT at -90 (score 6.1). Genes: hylII (Shew_2098): COG1272: Predicted membrane protein hemolysin III homolog.
- OLE1. Site: GGCTTACAGCTGTACGCT at -43 (score 6). Genes: OLE1 (Shew_0136): Fatty acid desaturase (EC 1.14.19.1).
- fabA. Site: GGCGTACACGTGTTAGCT at -55 (score 6). Genes: fabA (Shew_1817): 3-hydroxydecanoyl-[acyl-carrier-protein] dehydratase (EC 4.2.1.60).
